D-maltotriose + O2 = D-maltotriono-1,5-lactone + H2O2
Rhea reaction RHEA:59672

Left side:
- D-maltotriose [α-D-Glcp-(1→4)-α-D-Glcp-(1→4)-D-Glcp]: CHEBI:140999; formula C18H32O16, charge 0; SMILES OC[C@H]1O[C@H](O[C@H]2[C@H](O)[C@@H](O)[C@@H](O[C@H]3[C@H](O)[C@@H](O)C(O)O[C@@H]3CO)O[C@@H]2CO)[C@H](O)[C@@H](O)[C@@H]1O
- O2 [dioxygen]: CHEBI:15379; formula O2, charge 0; SMILES O=O
Right side:
- D-maltotriono-1,5-lactone: CHEBI:143184; formula C18H30O16, charge 0; SMILES O=C1O[C@H](CO)[C@@H](O[C@H]2O[C@H](CO)[C@@H](O[C@H]3O[C@H](CO)[C@@H](O)[C@H](O)[C@H]3O)[C@H](O)[C@H]2O)[C@H](O)[C@H]1O
- H2O2 [hydrogen peroxide]: CHEBI:16240; formula H2O2, charge 0; SMILES OO
Reaction SMILES (left to right): OC[C@H]1O[C@H](O[C@H]2[C@H](O)[C@@H](O)[C@@H](O[C@H]3[C@H](O)[C@@H](O)C(O)O[C@@H]3CO)O[C@@H]2CO)[C@H](O)[C@@H](O)[C@@H]1O.O=O>>O=C1O[C@H](CO)[C@@H](O[C@H]2O[C@H](CO)[C@@H](O[C@H]3O[C@H](CO)[C@@H](O)[C@H](O)[C@H]3O)[C@H](O)[C@H]2O)[C@H](O)[C@H]1O.[H]OO[H]
Status: approved, chemically balanced.

Literature: PMID:16332885
